Inositol-1,4,5-trisphosphate 5-phosphatase 1 (INP51, YIL002C, UniProt P40559); also called Synaptojanin-like protein 1

Organism: Saccharomyces cerevisiae S288C
EC: 3.1.3.36
Location: Cytoplasm, cytoskeleton, actin patch
General function: Involved in inositol or phosphatidylinositol phosphatase activity
Specific function: Controls the cellular levels and subcellular distribution of phosphatidylinositol 3-phosphate and phosphatidylinositol 4,5-bisphosphate. Plays an essential role in a TGN (trans Golgi network)-to-early endosome pathway. Involved in endocytosis and acts as a negative regulator of the Slm pathway which modulates polarized actin assembly and growth

Reactions
1D-Myo-Inositol 1,3,4,5-tetrakisphosphate + water => Inositol 1,3,4-trisphosphate + phosphate
Inositol 1,4,5-trisphosphate + water => 1D-myo-inositol 1,4-bisphosphate + phosphate
1D-Myo-Inositol 1,3,4,5-tetrakisphosphate + water => 1D-myo-inositol 1,4-bisphosphate + phosphate
water + 1D-myo-inositol 4,5-bisphosphate <=> phosphate + 1-phosphatidyl-1D-myo-inositol 4-phosphate + hydron
water + 1D-myo-inositol 4,5-bisphosphate => phosphate + 1-phosphatidyl-1D-myo-inositol 4-phosphate + hydron

Pathways
Inositol Metabolism (PW002498); Inositol phosphate metabolism (PW002495); Inositol phosphate metabolism (ec00562)

Metabolites
Inositol 1,4,5-trisphosphate; 1D-Myo-Inositol 1,3,4,5-tetrakisphosphate; 1D-myo-inositol 1,4-bisphosphate; hydron; water; phosphate; Inositol 1,3,4-trisphosphate

Gene Ontology
Function: catalytic activity; hydrolase activity; hydrolase activity, acting on ester bonds; phosphoric ester hydrolase activity; phosphatase activity; inositol or phosphatidylinositol phosphatase activity

References
PMID 7762303, PMID 9169870, PMID 9265642, PMID 9560389, PMID 9788876, PMID 11311145, PMID 14562095, PMID 14562106, PMID 15265867, PMID 15691741, PMID 15689497, PMID 17452534